References for The Putative Trans-Outer Membrane Electron Flow Porin (TOM-EF) Family (TC 1.B.80)

Liu, Y., J.K. Fredrickson, J.M. Zachara, and L. Shi. (2015). Direct involvement of ombB, omaB, and omcB genes in extracellular reduction of Fe(III) by Geobacter sulfurreducens PCA. Front Microbiol 6: 1075.